Pathway: pentose phosphate pathway
Organism: Bacillus cereus (strain ZK / E33L)

Class: Carbohydrate degradation

Sub-pathway: D-ribose 5-phosphate from D-ribulose 5-phosphate (non-oxidative stage)
Step 1 of 1: Ribose-5-phosphate isomerase A, gene rpiA (BCE33L2521), UniProt Q63AF7, EC 5.3.1.6
  aldehydo-D-ribose 5-phosphate = D-ribulose 5-phosphate [RHEA:14657]
  Function: Catalyzes the reversible conversion of ribose-5-phosphate to ribulose 5-phosphate.
  Evidence for the pathway: by sequence model

Sub-pathway: D-glyceraldehyde 3-phosphate and beta-D-fructose 6-phosphate from D-ribose 5-phosphate and D-xylulose 5-phosphate (non-oxidative stage)
Step 2 of 3: Transaldolase, gene tal (BCE33L0580), UniProt Q63FX6, EC 2.2.1.2
  D-sedoheptulose 7-phosphate + D-glyceraldehyde 3-phosphate = D-erythrose 4-phosphate + beta-D-fructose 6-phosphate [RHEA:17053]
  Location: Cytoplasm
  Function: Transaldolase involved in the non-oxidative phase in the pentose phosphate pathway. Catalyzes the reversible conversion of sedoheptulose-7-phosphate and D-glyceraldehyde 3-phosphate into erythrose-4-phosphate and beta-D-fructose 6-phosphate. Transaldolase is important for the balance of metabolites in the pentose-phosphate pathway.
  Evidence for the pathway: by sequence model
